Organism: Stenotrophomonas maltophilia (strain K279a)

Sub-pathway: CTP from UDP
Step 2 of 2: CTP synthase, gene pyrG (Smlt1711), UniProt B2FK84, EC 6.3.4.2
  UTP + L-glutamine + ATP + H2O = CTP + L-glutamate + ADP + phosphate + 2 H(+) [RHEA:26426]
  L-glutamine + H2O = L-glutamate + NH4(+) [RHEA:15889]
  UTP + NH4(+) + ATP = CTP + ADP + phosphate + 2 H(+) [RHEA:16597]
  Regulation: Allosterically activated by GTP, when glutamine is the substrate; GTP has no effect on the reaction when ammonia is the substrate. The allosteric effector GTP functions by stabilizing the protein conformation that binds the tetrahedral intermediate(s) formed during glutamine hydrolysis. Inhibited by the product CTP, via allosteric rather than competitive inhibition.
  Function: Catalyzes the ATP-dependent amination of UTP to CTP with either L-glutamine or ammonia as the source of nitrogen. Regulates intracellular CTP levels through interactions with the four ribonucleotide triphosphates.
  Evidence for the pathway: by sequence model

Pathway: CTP biosynthesis via de novo pathway (pyrimidine metabolism) in Stenotrophomonas maltophilia (strain K279a).
